8 reactions in ModelSEED biochemistry, ordered through shared intermediates.

1. 4-hydroxybenzoyl-CoA reductase (dehydroxylating) (rxn20482): H2O + Benzoyl-CoA + Oxidized-ferredoxins <=> 2 H+ + 4-Hydroxybenzoyl-CoA + Reduced-ferredoxins. EC 1.3.7.9
2. RXN-11246.c (rxn21573): CoA + 3-(4-hydroxyphenyl)-3-keto-propanoyl-CoA <=> Acetyl-CoA + 4-Hydroxybenzoyl-CoA. EC 2.3.1.16; dG'0 -5.5 +/- 0.5 kcal/mol (eQuilibrator)
3. RXN-9835.c (rxn25874): CoA + 4-hydroxybenzoyl-acetyl-CoA <=> Acetyl-CoA + 4-Hydroxybenzoyl-CoA. dG'0 -5.5 +/- 0.5 kcal/mol (eQuilibrator)
4. RXN-9831.c (rxn25870): H2O + p-Ethylphenol + Acceptor <=> S-1-(4-hydroxyphenyl)-ethanol + Donor-H2. EC 1.17.99.-
5. RXN-9832.c (rxn25871): NAD + S-1-(4-hydroxyphenyl)-ethanol <=> NADH + H+ + 4'-Hydroxyacetophenone. EC 1.1.1.-; dG'0 6.2 +/- 0.3 kcal/mol (eQuilibrator)
6. RXN-9833.c (rxn25872): 2 H2O + ATP + CO2 + 4'-Hydroxyacetophenone <=> 2 Phosphate + AMP + 3 H+ + 4-hydroxybenzoyl-acetate
7. RXN-9834.c (rxn25873): ATP + CoA + 4-hydroxybenzoyl-acetate <=> PPi + AMP + 4-hydroxybenzoyl-acetyl-CoA. dG'0 -3.4 +/- 0.4 kcal/mol (eQuilibrator)
8. unnamed reaction (rxn42441): H2O + Benzoyl-CoA + Oxidized-2-4Fe-4S-Ferredoxins <=> 2 H+ + 4-Hydroxybenzoyl-CoA + Reduced-2-4Fe-4S-Ferredoxins. EC 1.3.7.9

Name of this MetaCyc pathway: 4-ethylphenol degradation (anaerobic)
Classes: Phenolic Compound Degradation; Aromatic Compound Degradation; Degradation/Utilization/Assimilation